Pathway: 1,4-dihydroxy-2-naphthoate biosynthesis
Organism: Escherichia coli O45:K1 (strain S88 / ExPEC)

Class: Quinol/quinone metabolism

Sub-pathway: 1,4-dihydroxy-2-naphthoate from chorismate
Step 2 of 7: 2-succinyl-5-enolpyruvyl-6-hydroxy-3-cyclohexene-1-carboxylate synthase, gene menD (ECS88_2415), UniProt B7MG32, EC 2.2.1.9
  isochorismate + 2-oxoglutarate + H(+) = 5-enolpyruvoyl-6-hydroxy-2-succinyl-cyclohex-3-ene-1-carboxylate + CO2 [RHEA:25593]
  Cofactors: Mg(2+), Mn(2+), thiamine diphosphate
  Function: Catalyzes the thiamine diphosphate-dependent decarboxylation of 2-oxoglutarate and the subsequent addition of the resulting succinic semialdehyde-thiamine pyrophosphate anion to isochorismate to yield 2-succinyl-5-enolpyruvyl-6-hydroxy-3-cyclohexene-1-carboxylate (SEPHCHC).
  Evidence for the pathway: by sequence model
Step 3 of 7: 2-succinyl-6-hydroxy-2,4-cyclohexadiene-1-carboxylate synthase, gene menH (ECS88_2414), UniProt B7MG31, EC 4.2.99.20
  5-enolpyruvoyl-6-hydroxy-2-succinyl-cyclohex-3-ene-1-carboxylate = (1R,6R)-6-hydroxy-2-succinyl-cyclohexa-2,4-diene-1-carboxylate + pyruvate [RHEA:25597]
  Function: Catalyzes a proton abstraction reaction that results in 2,5-elimination of pyruvate from 2-succinyl-5-enolpyruvyl-6-hydroxy-3-cyclohexene-1-carboxylate (SEPHCHC) and the formation of 2-succinyl-6-hydroxy-2,4-cyclohexadiene-1-carboxylate (SHCHC).
  Evidence for the pathway: by sequence model
Step 4 of 7: o-succinylbenzoate synthase, gene menC (ECS88_2412), UniProt B7MG29, EC 4.2.1.113
  (1R,6R)-6-hydroxy-2-succinyl-cyclohexa-2,4-diene-1-carboxylate = 2-succinylbenzoate + H2O [RHEA:10196]
  Cofactors: a divalent metal cation
  Evidence for the pathway: by sequence model
